ModelSEED biochemistry: compounds

Acetyllycopsamine (cpd17106): formula C17H27NO6, charge 0; SMILES CC(=O)O[C@@H]1CCN2CC=C(COC(=O)C(O)(C(C)C)[C@H](C)O)[C@H]12; InChIKey RKDOFSJTBIDAHX-OFSOMGBPSA-N; KEGG C16751
Acevaltrate (cpd17107): formula C24H32O10, charge 0; SMILES CC(=O)OCC1=CO[C@@H](OC(=O)CC(C)C)[C@H]2C1=C[C@H](OC(=O)CC(C)(C)OC(C)=O)[C@]21CO1; InChIKey FWKBQAVMKVZEOT-STCFVSJZSA-N; KEGG C16752
Ciguatoxin I (cpd17108): formula C60H86O19, charge 0; SMILES C[C@@H]1C[C@@H]2O[C@@H]3[C@@H](C)[C@H](O)[C@@H]4O[C@]5(C[C@H](O)CO5)[C@@H](C)[C@H](C)[C@H]4O[C@H]3C[C@H]2O[C@H]2C[C@H]3O[C@H]4C/C=C\C[C@H]5O[C@H]6C=C[C@H]7O[C@H]8[C@H](O)[C@H]9O[C@@H](/C=C/[C@H](O)CO)C=CC[C@@H]9O[C@@H]8C[C@@H]7O[C@@H]6C=C[C@@H]5O[C@@H]4C[C@@H](O)[C@]3(C)O[C@@H]2C1; InChIKey VYVRIXWNTVOIRD-LRHBOZQDSA-N; synonyms CTX; KEGG C16762
Rubratoxin B (cpd17109): formula C26H30O11, charge 0; SMILES CCCCCC[C@@H](O)[C@@H]1C2=C(C[C@H]([C@H](O)[C@@H]3CC=CC(=O)O3)CC3=C(C(=O)OC3=O)[C@@H]1O)C(=O)OC2=O; InChIKey ZJTBTDVZNGBSNG-RETZLTROSA-N; KEGG C16767
Sporidesmin J (cpd17110): formula C17H18ClN3O6S2, charge 0; SMILES COc1c(Cl)cc2c(c1OC)N[C@@H]1N3C(=O)[C@@]4(C)SS[C@@]3(C(=O)N4C)[C@H](O)[C@]21O; InChIKey QMMDQXDENCYFDX-UNTBTUBKSA-N; KEGG C16768
Aplysiatoxin (cpd17111): formula C32H47BrO10, charge 0; SMILES CO[C@@H](CC[C@H](C)[C@H]1O[C@@]23CC(OC(=O)C[C@H]([C@@H](C)O)OC(=O)C[C@](O)(O2)[C@H](C)CC3(C)C)[C@@H]1C)c1cc(O)ccc1Br; InChIKey RHJPBGWFGOAEID-FAXOFGCBSA-N; KEGG C16769; MetaCyc CPD-21919
19-Bromoaplysiatoxin (cpd17112): formula C32H46Br2O10, charge 0; SMILES CO[C@@H](CC[C@H](C)[C@H]1O[C@@]23CC(OC(=O)C[C@H]([C@@H](C)O)OC(=O)C[C@](O)(O2)[C@H](C)CC3(C)C)[C@@H]1C)c1cc(O)c(Br)cc1Br; InChIKey PIULICRFTROOFA-IPNHEGHDSA-N; KEGG C16770
Oscillatoxin A (cpd17113): formula C31H46O10, charge 0; SMILES CO[C@@H](CC[C@H](C)[C@H]1O[C@@]23CC(OC(=O)C[C@H](CO)OC(=O)C[C@](O)(O2)[C@H](C)CC3(C)C)[C@@H]1C)c1cccc(O)c1; InChIKey GKTXURNRIDXUNG-IYYTYHDMSA-N; KEGG C16771
DL-alpha-Terpineol (cpd17114): formula C10H18O, charge 0; SMILES CC1=CCC(C(C)(C)O)CC1; InChIKey WUOACPNHFRMFPN-UHFFFAOYSA-N; synonyms alpha-Terpineol; alpha-terpineol; KEGG C16772; MetaCyc CPD-14022
Bisabolol oxide A (cpd17115): formula C15H26O2, charge 0; SMILES CC1=CC[C@@H]([C@]2(C)CC[C@H](O)C(C)(C)O2)CC1; InChIKey WJHRAVIQWFQMKF-IPYPFGDCSA-N; KEGG C16773
Bisabolol oxide B (cpd17116): formula C15H26O2, charge 0; SMILES CC1=CCC(C2(C)CCC(C(C)(C)O)O2)CC1; InChIKey RKBAYVATPNYHLW-UHFFFAOYSA-N; KEGG C16774
beta-Sesquiphellandrene (cpd17118): formula C15H24, charge 0; SMILES C=C1C=C[C@@H]([C@@H](C)CCC=C(C)C)CC1; InChIKey PHWISBHSBNDZDX-LSDHHAIUSA-N; synonyms (-)-(6R,7S)-sesquiphellandrene; (-)-beta-Sesquiphellandrene; (-)-beta-sesquiphellandrene; (3R)-3-[(2S)-6-methylhept-5-en-2-yl]-6-methylidenecyclohexene; (R)-3-methylene-6-[(S)-6-methylhept-5-en-2-yl]-cyclohex-1-ene; 3-(1,5-dimethyl-4-hexenyl)-6-methylene-1-cyclohexene; KEGG C16776; MetaCyc CPD-8247; ChEBI 64361; reaction: Farnesyldiphosphate => PPi + beta-Sesquiphellandrene (rxn16822)
Sabinen (cpd17119): formula C10H16, charge 0; SMILES C=C1CCC2(C(C)C)CC12; InChIKey NDVASEGYNIMXJL-UHFFFAOYSA-N; synonyms 1-isopropyl-4-methylenebicyclo[3.1.0]hexane; 4(10)-thujene; 4-methylene-1-(1-methylethyl)bicyclo[3.1.0]hexane; 4-methylidene-1-(propan-2-yl)bicyclo[3.1.0]hexane; Sabinene; sabinene; thuj-4(10)-ene; KEGG C16777; ChEBI 50027; reaction: Geranyldiphosphate => PPi + Sabinen (rxn56566)
Cantharidin (cpd17120): formula C10H12O4, charge 0; SMILES C[C@@]12C(=O)OC(=O)[C@]1(C)[C@H]1CC[C@@H]2O1; InChIKey DHZBEENLJMYSHQ-XCVPVQRUSA-N; KEGG C16778
Dendrolasin (cpd17121): formula C15H22O, charge 0; SMILES CC(C)=CCC/C(C)=C/CCc1ccoc1; InChIKey LZBXPXAOYQVZEC-RIYZIHGNSA-N; KEGG C16779
Jasmolin I (cpd17122): formula C21H30O3, charge 0; SMILES CC/C=C\CC1=C(C)[C@@H](OC(=O)[C@@H]2[C@@H](C=C(C)C)C2(C)C)CC1=O; InChIKey NZKIRHFOLVYKFT-VUMXUWRFSA-N; synonyms (1S)-2-methyl-4-oxo-3-[(2Z)-pent-2-en-1-yl]cyclopent-2-en-1-yl (1R,3R)-2,2-dimethyl-3-(2-methylprop-1-en-1-yl)cyclopropanecarboxylate; KEGG C16780; MetaCyc CPD-22543; ChEBI 39113; reaction: (1R,3R)-chrysanthemoyl CoA + (Z,S)-jasmololone <=> CoA + Jasmolin I (rxn54924)
Jasmolin II (cpd17123): formula C22H30O5, charge 0; SMILES CC/C=C\CC1=C(C)[C@@H](OC(=O)[C@@H]2[C@@H](/C=C(\C)C(=O)OC)C2(C)C)CC1=O; InChIKey WKNSDDMJXANVMK-XIGJTORUSA-N; synonyms (1S)-2-methyl-4-oxo-3-[(2Z)-pent-2-en-1-yl]cyclopent-2-en-1-yl (1R,3R)-3-[(1E)-3-methoxy-2-methyl-3-oxoprop-1-en-1-yl]-2,2-dimethylcyclopropanecarboxylate; KEGG C16781; MetaCyc CPD-22545; ChEBI 39114; reaction: (Z,S)-jasmololone + (1R,3R)-pyrethroyl-CoA <=> CoA + Jasmolin II (rxn54926)
(-)-Solenopsin A (cpd17124): formula C17H36N, charge 1; SMILES CCCCCCCCCCC[C@@H]1CCC[C@@H](C)[NH2+]1; InChIKey AYJGABFBAYKWDX-IAGOWNOFSA-O; KEGG C16782
Meliantriol (cpd17125): formula C30H50O5, charge 0; SMILES CC(C)(O)[C@@H](O)[C@@H]1O[C@@H](O)C[C@@H]1[C@@H]1CC[C@]2(C)C3=CC[C@H]4C(C)(C)[C@@H](O)CC[C@]4(C)[C@H]3CC[C@@]12C; InChIKey NHYIETFMKIFXQL-VPEHNIDMSA-N; KEGG C16783
HMT-toxin (cpd17126): formula C41H68O13, charge 0; SMILES CCCCCC(O)CC(O)CC(=O)CCCC(=O)CC(O)CC(=O)CCCC(=O)CC(O)CC(=O)CCCCCC(=O)CC(O)CC(=O)CCCC(C)=O; InChIKey VKUFHMGHXWTHSS-UHFFFAOYSA-N; KEGG C16784
PM-toxin B (cpd17127): formula C33H62O8, charge 0; SMILES CCCCC[C@@H](O)CC(=O)CCCCC[C@@H](O)CC(=O)CCCCC[C@@H](O)CC(=O)CCCCC[C@@H](O)C[C@H](C)O; InChIKey ISDLLJGHFWSQQK-ZHTCHCOESA-N; KEGG C16785
AM-toxin I (cpd17128): formula C23H31N3O6, charge 0; SMILES COc1ccc(CCC[C@@H]2NC(=O)[C@H](C(C)C)OC(=O)[C@H](C)NC(=O)C(C)=NC2=O)cc1; InChIKey WTZVMUPUBPWTLS-SNRMKQJTSA-N; KEGG C16786
AK-toxin I (cpd17129): formula C23H26NO6, charge -1; SMILES CC(=O)NC(C(=O)OC(/C=C/C=C\C=C\C(=O)[O-])C1(C)CO1)C(C)c1ccccc1; InChIKey HGSOUJPIFSDBKJ-OUYMFVGOSA-M; KEGG C16787
Halichondrin B (cpd17130): formula C60H86O19, charge 0; SMILES C=C1C[C@@H]2CC[C@@]34C[C@@H]5O[C@@H]6[C@@H](O[C@H]7CC[C@H](CC(=O)O[C@@H]8[C@@H](C)[C@@H]9O[C@@H]%10C[C@]%11(C[C@@H]%12O[C@]%13(C[C@H](C)[C@@H]%14O[C@H]([C@@H](O)C[C@@H](O)CO)C[C@@H]%14O%13)C[C@H](C)[C@@H]%12O%11)O[C@@H]%10C[C@@H]9O[C@H]8C[C@H]8O[C@@H](CC[C@@H]1O2)C[C@@H](C)C8=C)O[C@@H]7[C@@H]6O3)[C@H]5O4; InChIKey FXNFULJVOQMBCW-JWNPXFETSA-N; KEGG C16791
Corynomycolic acid (cpd17131): formula C32H63O3, charge -1; SMILES CCCCCCCCCCCCCCC[C@@H](O)[C@@H](CCCCCCCCCCCCCC)C(=O)[O-]; InChIKey CUEQHYJSSUSIFI-FIRIVFDPSA-M; KEGG C16793
Tuberculostearic acid (cpd17132): formula C19H37O2, charge -1; SMILES CCCCCCCCC(C)CCCCCCCCC(=O)[O-]; InChIKey BEOUGZFCUMNGOU-UHFFFAOYSA-M; synonyms 10-methyloctadecanoate; 10-methyloctadecanoic acid; 10-methylstearate; tuberculostearate; KEGG C16794; MetaCyc CPD-18581, TUBERCULOSTEARATE; reaction: NADPH + H+ + 10-methylideneoctadecanoate => NADP + Tuberculostearic acid (rxn60624)
Hydnocarpic acid (cpd17133): formula C16H27O2, charge -1; SMILES O=C([O-])CCCCCCCCCC[C@H]1C=CCC1; InChIKey SRELFLQJDOTNLJ-HNNXBMFYSA-M; KEGG C16795
Islandicin (cpd17134): formula C15H10O5, charge 0; SMILES CC1=CC(=O)c2c(c(O)c3cccc(O)c3c2O)C1=O; InChIKey JVFKEAXMXKZYRX-UHFFFAOYSA-N; synonyms Funiculosin; KEGG C16796
Sennidin C (cpd17135): formula C42H37O19, charge -3; SMILES O=C([O-])c1cc(O)c2c(=O)c3c(O[C@@H]4O[C@H](CO)[C@@H](O)[C@H](O)[C@H]4O)cccc3[c-](-[c-]3c4cc(CO)cc(O)c4c(=O)c4c(O[C@@H]5O[C@H](CO)[C@@H](O)[C@H](O)[C@H]5O)cccc43)c2c1; InChIKey ICSDYFPNYXASNA-LOJIMRBWSA-M; synonyms Sennoside C; sennoside C; KEGG C16797; MetaCyc CPD-21673
Sennidin D (cpd17136): formula C42H37O19, charge -3; SMILES O=C([O-])c1cc(O)c2c(=O)c3c(O[C@@H]4O[C@H](CO)[C@@H](O)[C@H](O)[C@H]4O)cccc3[c-](-[c-]3c4cc(CO)cc(O)c4c(=O)c4c(O[C@@H]5O[C@H](CO)[C@@H](O)[C@H](O)[C@H]5O)cccc43)c2c1; InChIKey ICSDYFPNYXASNA-LOJIMRBWSA-M; synonyms Sennoside D; sennoside D; KEGG C16798; MetaCyc CPD-21674
Cascaroside B (cpd17137): formula C27H32O14, charge 0; SMILES O=C1c2c(O)cc(CO)cc2[C@H]([C@@H]2O[C@H](CO)[C@@H](O)[C@H](O)[C@H]2O)c2cccc(O[C@@H]3O[C@H](CO)[C@@H](O)[C@H](O)[C@H]3O)c21; InChIKey MNAYRSRTNMVAPR-OPEXUXIQSA-N; KEGG C16799
Cascaroside D (cpd17138): formula C27H32O13, charge 0; SMILES Cc1cc(O)c2c(c1)[C@H]([C@@H]1O[C@H](CO)[C@@H](O)[C@H](O)[C@H]1O)c1cccc(O[C@@H]3O[C@H](CO)[C@@H](O)[C@H](O)[C@H]3O)c1C2=O; InChIKey GQPFUOPPYJYZHE-OPEXUXIQSA-N; KEGG C16800
Cascaroside C (cpd17139): formula C27H32O13, charge 0; SMILES Cc1cc(O)c2c(c1)[C@@H]([C@@H]1O[C@H](CO)[C@@H](O)[C@H](O)[C@H]1O)c1cccc(O[C@@H]3O[C@H](CO)[C@@H](O)[C@H](O)[C@H]3O)c1C2=O; InChIKey GQPFUOPPYJYZHE-ZHVWOXMGSA-N; KEGG C16801
Glucofrangulin A (cpd17140): formula C27H30O14, charge 0; SMILES Cc1cc(O)c2c(c1)C(=O)c1cc(O[C@@H]3O[C@@H](C)[C@H](O)[C@@H](O)[C@H]3O)cc(O[C@@H]3O[C@H](CO)[C@@H](O)[C@H](O)[C@H]3O)c1C2=O; InChIKey GPSQZOFVCVOOIE-QWVHOXPHSA-N; KEGG C16802
Glucofrangulin B (cpd17141): formula C26H28O14, charge 0; SMILES Cc1cc(O)c2c(c1)C(=O)c1cc(O[C@]3(O)COC[C@]3(O)CO)cc(O[C@@H]3O[C@H](CO)[C@@H](O)[C@H](O)[C@H]3O)c1C2=O; InChIKey SOAOUDVXSAIAHD-XXLFKDOXSA-N; KEGG C16803
Penicillic acid (cpd17142): formula C8H10O4, charge 0; SMILES C=C(C)C1(O)OC(=O)C=C1OC; InChIKey YCOFRPYSZKIPBQ-UHFFFAOYSA-N; KEGG C16804
Coumachlor (cpd17143): formula C19H14ClO4, charge -1; SMILES CC(=O)CC(c1ccc(Cl)cc1)c1c([O-])c2ccccc2oc1=O; InChIKey DEKWZWCFHUABHE-UHFFFAOYSA-M; KEGG C16805
Coumatetralyl (cpd17144): formula C19H15O3, charge -1; SMILES O=c1c(C2CCCc3ccccc32)c([O-])oc2ccccc12; InChIKey KIGBUEKEZHTCDR-UHFFFAOYSA-M; KEGG C16806
Baldrinal (cpd17145): formula C12H10O4, charge 0; SMILES CC(=O)OCc1cocc2c(C=O)ccc1-2; InChIKey QIUOVIRIFZOCLL-UHFFFAOYSA-N; KEGG C16811
Homobaldrinal (cpd17146): formula C15H16O4, charge 0; SMILES CC(C)CC(=O)OCc1cocc2c(C=O)ccc1-2; InChIKey LTVSLKWNAZKBEX-UHFFFAOYSA-N; KEGG C16812
Ginkgolide M (cpd17148): formula C20H24O10, charge 0; SMILES C[C@@H]1C(=O)O[C@@H]2[C@H]1[C@@]13O[C@@H]4OC(=O)[C@@H](O)C45[C@H](C(C)(C)C)[C@@H](O)[C@@H](OC1=O)C53[C@H]2O; InChIKey KDKROYXEHCYLJQ-ZHZJTPBJSA-N; KEGG C16816
Goitrin (cpd17149): formula C5H6NOS, charge -1; SMILES C=C[C@H]1C[N-]C(=S)O1; InChIKey UZQVYLOFLQICCT-BYPYZUCNSA-M; synonyms (-)-5-vinyl-2-oxazolidinethione; (5S)-5-ethenyl-1,3-oxazolidine-2-thione; (5S)-5-ethenyl-2-oxazolidinethione; (S)-(-)-goitrin; (S)-5-ethenyl-2-oxazolidinethione; (S)-5-vinyloxazolidine-2-thione; L-5-vinyl-2-oxazolidinethione; L-5-vinyl-2-thiooxazolidone; KEGG C16817; ChEBI 80751; reaction: (E,3R)-2-(3-hydroxybutenyl)-thiohydroximate-O-sulfate => Sulfate + H+ + Goitrin (rxn56690)
Brevetoxin A (cpd17151): formula C49H70O13, charge 0; SMILES C=C(C=O)C[C@@H]1C[C@H](O)[C@@H]2O[C@@H]3C[C@]4(C)O[C@@H]5/C=C\C[C@@H]6O[C@H]7[C@H](C/C=C\C[C@H]6O[C@H]5CCC[C@H]4O[C@H]3C[C@H]2O1)O[C@@H]1C[C@@H]2O[C@@H]3CC(=O)O[C@H]3C[C@@H](C)C[C@@]2(C)O[C@H]1C[C@@H]7C; InChIKey MGVIMUPHKPHTKF-HQUFVKSZSA-N; KEGG C16839
Eudistomin G (cpd17152): formula C15H12BrN3, charge 0; SMILES Brc1ccc2c(c1)[nH]c1c(C3=NCCC3)nccc12; InChIKey NHZZFYFNMOVHSJ-UHFFFAOYSA-N; KEGG C16840
SQ 26180 (cpd17153): formula C6H9N2O6S, charge -1; SMILES CO[C@]1(NC(C)=O)CN(S(=O)(=O)[O-])C1=O; InChIKey RFAUYXHDQGJQSD-ZCFIWIBFSA-M; KEGG C16842
Didemnin B (cpd17157): formula C57H89N7O15, charge 0; SMILES CCC(C)[C@H]1NC(=O)[C@@H](NC(=O)[C@@H](CC(C)C)N(C)C(=O)[C@@H]2CCCN2C(=O)[C@H](C)O)[C@@H](C)OC(=O)[C@H](Cc2ccc(OC)cc2)N(C)C(=O)[C@@H]2CCCN2C(=O)[C@H](CC(C)C)NC(=O)[C@@H](C)C(=O)[C@H](C(C)C)OC(=O)C[C@@H]1O; InChIKey KYHUYMLIVQFXRI-VEVRATEJSA-N; KEGG C16847
Gambiertoxin 4b (cpd17160): formula C60H84O16, charge 0; SMILES C=C/C=C/[C@H]1C=CC[C@@H]2O[C@@H]3C[C@@H]4O[C@@H]5C=C[C@@H]6O[C@@H]7C[C@@H](O)[C@]8(C)O[C@@H]9C[C@H](C)C[C@@H]%10O[C@@H]%11[C@@H](C)[C@H](O)[C@@H]%12O[C@]%13(CCCO%13)[C@@H](C)[C@H](C)[C@H]%12O[C@H]%11C[C@H]%10O[C@H]9C[C@H]8O[C@H]7C/C=C\C[C@H]6O[C@H]5C=C[C@H]4O[C@H]3[C@H](O)[C@H]2O1; InChIKey QFYRPKKCVYDHFZ-OAOKCRGNSA-N; synonyms CTX-4B; Ciguatoxin 4B; KEGG C16852
Gonyautoxin 1 (cpd17161): formula C10H17N7O9S, charge 0; SMILES N=C1N(O)[C@@H](COC(N)=O)[C@@H]2[NH+]=C(N)N[C@@]23N1C[C@@H](OS(=O)(=O)[O-])C3(O)O; InChIKey CETRDCWBMBILAL-XXKOCQOQSA-N; KEGG C16855
Gonyautoxin 2 (cpd17162): formula C10H18N7O8S, charge 1; SMILES NC(=O)OC[C@@H]1[NH+]=C(N)N2C[C@@H](OS(=O)(=O)[O-])C(O)(O)[C@@]23[NH+]=C(N)N[C@@H]13; InChIKey ARSXTTJGWGCRRR-XXKOCQOQSA-O; KEGG C16856